Curated chemical-gene interactions, Comparative Toxicogenomics Database
Organism: Apis mellifera

The compound affects the activity of protein:
- ACHE (PMID 18602378)

Compound: decamethrin (MeSH C017180)
